BioModels BIOMD0000000829: Jung2019 - egulating glioblastoma signaling pathways and anti-invasion therapy cell cycle dynamics model

Organism: Homo sapiens
Publication: PMID 31009513
Annotated as: GO:0023052, EFO:0000311, NCIT:C3058, NCIT:C17132

This model is based on paper, based on its cell cycle dynamics model: Strategies in regulating glioblastoma signaling pathways and anti-invasion therapy
Abstract: Glioblastoma multiforme is one of the most invasive type of glial tumors, which rapidly grows and commonly spreads into nearby brain tissue. It is a devastating brain cancer that often results in death within approximately 12 to 15 months after diagnosis. In this work, optimal control theory was applied to regulate intracellular signaling pathways of miR-451–AMPK–mTOR–cell cycle dynamics via glucose and drug intravenous administration infusions. Glucose level is controlled to activate miR-451 in the up-stream pathway of the model. A potential drug blocking the inhibitory pathway of mTOR by AMPK complex is incorporated to explore regulation of the down-stream pathway to the cell cycle. Both miR-451 and mTOR levels are up-regulated inducing cell proliferation and reducing invasion in the neighboring tissues. Concomitant and alternating glucose and drug infusions are explored under various circumstances to predict best clinical outcomes with least administration costs.

Compartments: compartment (size 1) NCIT:C13413

Species
- Glucose G: symbol Glucose_G; initial 6.64216e-22; CHEBI:17234
- Drug D: symbol Drug_D; initial 0; CHEBI:23888
- miR-451 M: symbol miR_451_M; initial 3.05539e-21; UniProt P56211 ARPP19; NCIT:C82834
- AMPK A: symbol AMPK_A; initial 2.07567e-21; UniProt P54646 PRKAA2; NCIT:C94701
- mTOR R: symbol mTOR_R; initial 4.58309e-21; UniProt P42345 MTOR; NCIT:C38928
- deltaD: initial 1; fixed
- Cdh1: initial 1; UniProt Q9UM11 FZR1
- CycB: initial 0.1; UniProt Q8WWL7 CCNB3
- p55cdc_T: initial 1; UniProt Q12834 CDC20
- mass: initial 0.45; NCIT:C43246
- mass_s: initial 2.95; fixed; NCIT:C43246
- p55cdc_A: initial 0.85; UniProt Q12834 CDC20
- Plk1: initial 0.6; UniProt P53350 PLK1

Reactions
1. Dose for Glucose: (nothing) => Glucose G
   rate = compartment * Dose_for_Glucose_0(u_1)
   GO:0035737
2. Dose for Drug: (nothing) => Drug D
   rate = compartment * Dose_for_Drug_0(u_2)
   GO:0035737
3. Consumption of Glucose: Glucose G => (nothing)
   rate = compartment * Consumption_of_Glucose_0(myu_G, Glucose_G)
4. Decay of Drug: Drug D => (nothing)
   rate = compartment * Decay_of_Drug_0(myu_D, Drug_D)
5. Production of miR-451: (nothing) => miR-451 M
   modifiers: Glucose G, AMPK A
   rate = compartment * production_of_miR_451(Glucose_G, l_1, l_2, alpha, AMPK_A)
6. loss of miR-451: miR-451 M => (nothing)
   rate = compartment * loss_of_miR_451_0(miR_451_M)
7. signal source of AMPK: (nothing) => AMPK A
   rate = compartment * signal_source_of_AMPK_0(S_1, epsilon_1)
   GO:0023052
8. Production of AMPK: (nothing) => AMPK A
   modifier: miR-451 M
   rate = compartment * production_of_AMPK(l_3, l_4, epsilon_1, beta, miR_451_M)
9. loss of AMPK: AMPK A => (nothing)
   rate = compartment * loss_of_AMPK_0(AMPK_A, epsilon_1)
10. signal source of mTOR: (nothing) => mTOR R
   rate = compartment * signal_source_of_mTOR_0(S_2, epsilon_2)
   GO:0023052
11. Production of mTOR: (nothing) => mTOR R
   modifiers: deltaD, AMPK A
   rate = compartment * production_of_mTOR(l_5, l_6, epsilon_2, deltaD, gamma, AMPK_A)
12. loss of mTOR: mTOR R => (nothing)
   modifier: mTOR R
   rate = compartment * loss_of_mTOR_0(mTOR_R, epsilon_2)
13. Activation of Cdh1: (nothing) => Cdh1
   rate = compartment * Activation_of_Cdh1_0(k_3, Cdh1, J_3)
14. Activation of Cdh1 by p55cdc_A: (nothing) => Cdh1
   modifier: p55cdc_A
   rate = compartment * Activation_of_Cdh1_by_p55cdc_A_0(k_3_, p55cdc_A, Cdh1, J_3)
15. Degradation of CycB: CycB => (nothing)
   rate = compartment * Degradation_of_CycB_0(k_2, CycB)
16. Degradation of CycB by Cdh1: CycB => (nothing)
   modifier: Cdh1 (raises the rate)
   rate = compartment * Degradation_of_CycB_by_Cdh1_0(k_2_, Cdh1, CycB)
17. Degradation of p55cdc_T: p55cdc_T => (nothing)
   rate = compartment * Degradation_of_p55cdc_T_0(k_6, p55cdc_T)
18. Inactivation of Cdh1 by CycB: Cdh1 => (nothing)
   modifiers: mass_s (raises the rate), CycB (raises the rate)
   rate = compartment * Inactivation_of_Cdh1_by_CycB_0(k_4, mass_s, CycB, Cdh1, J_4)
19. inhibitory effect of p21 or p27 genes: CycB => (nothing)
   rate = compartment * Inhibitory_effect_of_p21_or_p27_genes(p27_p21, HIF, CycB)
20. Production of CycB: (nothing) => CycB
   rate = compartment * Production_of_CycB_0(k_1)
21. production of p55cdc_T: (nothing) => p55cdc_T
   rate = compartment * Production_of_p55cd_T(k_5)
22. transcription of p55cdc_T by CycB: (nothing) => p55cdc_T
   modifiers: CycB (raises the rate), mass_s (raises the rate)
   rate = compartment * transcription_of_p55dc_T_by_CycB(k_5_, CycB, mass_s, n, J_5)
23. Activation of p55cdc_A by Plk1: (nothing) => p55cdc_A
   modifiers: Plk1 (raises the rate), p55cdc_T (raises the rate)
   rate = compartment * Activation_of_p55cdc_A_by_Plk1_0(k_7, Plk1, p55cdc_T, p55cdc_A, J_7)
24. Inactivation of p55cdc_A: p55cdc_A => (nothing)
   rate = compartment * Inactivation_of_p55cdc_A_0(k_8, Mad, p55cdc_A, J_8)
25. Degradation of p55cdc_A: p55cdc_A => (nothing)
   rate = compartment * Degradation_of_p55cdc_A_0(k_6, p55cdc_A)
26. Activation of Plk1 by CycB: (nothing) => Plk1
   modifiers: mass_s (raises the rate), CycB
   rate = compartment * Activation_of_Plk1_by_CycB_0(k_9, mass_s, CycB, Plk1)
27. Degradation of Plk1: Plk1 => (nothing)
   rate = compartment * degradation_of_Plk1(k_10, Plk1)
28. grow of mass: (nothing) => mass
   rate = compartment * grow_of_mass_0(myu_0, mass, m)

Rules and equations
- HIF = zeta_2 / (K^n_2 * (K_H^n_2 + (1 / K)^n_2))
- myu_0 = myu + epsilon * myu_hat
- mass_s = mass + zeta_1 * (1 / mTOR_R)^n_1 / (K_m^n_1 + (1 / mTOR_R)^n_1)
- deltaD = exp(-Drug_D)

Functions
- Degradation_of_p55cdc_T_0(k_6, p55cdc_T) = k_6 * p55cdc_T
- Production_of_CycB_0(k_1) = k_1
- Degradation_of_CycB_0(k_21, CycB) = k_21 * CycB
- Degradation_of_CycB_by_Cdh1_0(k_22, Cdh1, CycB) = k_22 * Cdh1 * CycB
- Inhibitory_effect_of_p21_or_p27_genes(_p27_p21, HIF, CycB) = _p27_p21 * HIF * CycB
- Activation_of_Cdh1_by_p55cdc_A_0(k_32, p55cdc_A, Cdh1, J_3) = k_32 * p55cdc_A * (1 - Cdh1) / (J_3 + 1 - Cdh1)
- Activation_of_Cdh1_0(k_31, Cdh1, J_3) = k_31 * (1 - Cdh1) / (J_3 + 1 - Cdh1)
- Inactivation_of_Cdh1_by_CycB_0(k_4, mass_s, CycB, Cdh1, J_4) = k_4 * mass_s * CycB * Cdh1 / (J_4 + Cdh1)
- Production_of_p55cd_T(k_51) = k_51
- transcription_of_p55dc_T_by_CycB(k_52, CycB, mass_s, n, J_5) = k_52 * (CycB * mass_s)^n / (J_5^n + (CycB * mass_s)^n)
- grow_of_mass_0(myu, mass, _m_) = myu * mass * (1 - mass / _m_)
- Degradation_of_p55cdc_A_0(k_6, p55cdc_A) = k_6 * p55cdc_A
- Inactivation_of_p55cdc_A_0(k_8, Mad, p55cdc_A, J_8) = k_8 * Mad * p55cdc_A / (J_8 + p55cdc_A)
- Activation_of_p55cdc_A_by_Plk1_0(k_7, Plk1, p55cdc_T, p55cdc_A, J_7) = k_7 * Plk1 * (p55cdc_T - p55cdc_A) / (J_7 + p55cdc_T - p55cdc_A)
- Activation_of_Plk1_by_CycB_0(k_9, mass_s, CycB, Plk1) = k_9 * mass_s * CycB * (1 - Plk1)
- degradation_of_Plk1(k_10, Plk1) = k_10 * Plk1
- Dose_for_Drug_0(u_2) = u_2
- Dose_for_Glucose_0(u_1) = u_1
- Consumption_of_Glucose_0(myu_G, G) = myu_G * G
- Decay_of_Drug_0(myu_D, D) = myu_D * D
- production_of_miR_451(G, l_1, l_2, alpha, A) = G + l_1 * l_2^2 / (l_2^2 + alpha * A^2)
- loss_of_miR_451_0(M) = M
- signal_source_of_AMPK_0(S_1, episilon_1) = S_1 / episilon_1
- production_of_AMPK(l_3, l_4, epsilon_1, beta, M) = l_3 * l_4^2 / (epsilon_1 * (l_4^2 + beta * M^2))
- loss_of_AMPK_0(A, epsilon_1) = A / epsilon_1
- signal_source_of_mTOR_0(S_2, epsilon_2) = S_2 / epsilon_2
- production_of_mTOR(l_5, l_6, epsilon_2, dletaD, gamma, A) = l_5 * l_6^2 / (epsilon_2 * (l_6^2 + dletaD * gamma * A^2))
- loss_of_mTOR_0(R, epsilon_2) = R / epsilon_2

Parameters
myu_G = 0.5; l_1 = 4; l_2 = 1; alpha = 1.6; l_3 = 4; l_4 = 1; beta = 1; S_1 = 0.2; epsilon_1 = 0.02; l_5 = 4; l_6 = 1; gamma = 1
S_2 = 1.2; epsilon_2 = 0.02; myu_D = 1.316; u_1 = 0; u_2 = 0; k_1 = 0.12; k_2 (k_2') = 0.12; k_2_ (k_2'') = 4.5; p27_p21 (p27/p21) = 1.05; zeta_2 = 1; K = 0.01; n_2 = 10
K_H = 10; k_3 (k_3') = 3; k_3_ (k_3'') = 30; k_4 = 105; J_3 = 0.04; J_4 = 0.04; zeta_1 = 2.5; n_1 = 10; K_m = 0.5; k_5 (k_5') = 0.015; k_5_ (k_5'') = 0.6; k_6 = 0.3
n = 4; J_5 = 0.3; k_7 = 3; J_7 = 0.001; k_8 = 1.5; J_8 = 0.001; Mad = 1; k_9 = 0.3; k_10 = 0.06; myu (myu+) = 0.03; epsilon = 0.006; myu_hat = 0.5
m (m*) = 10

Events
- event: when {time - 12 * ceiling(time / 12) if time < 0 xor 12 < 0; otherwise time - 12 * floor(time / 12)} = 0, set u_1 = u_1 + 1, u_2 = u_2 + 1
- event 2: when time = 3 or time = 15 or time = 27 or time = 39 or time = 51 or time = 63 or time = 75 or time = 87 or time = 99 or time = 111 or time = 123 or time = 135 or time = 147 or time = 159, set u_1 = u_1 - 1, u_2 = u_2 - 1